MNXR153843: 2-3-Dihydroxybenzoate transport via proton symport periplasm

Reaction: PMF (MNXM01) [side 1] + 2,3-dihydroxybenzoate (MNXM455) [side 1] = PMF (MNXM01) [side 2] + 2,3-dihydroxybenzoate (MNXM455) [side 2]
Mass and charge balanced. Transport between compartments.

The same reaction in each source database:
- BiGG 23dhbt4pp (2-3-Dihydroxybenzoate transport via proton symport periplasm): 2,3-Dihydroxybenzoate [cytosol] + H+ [cytosol] = H+ [periplasm] + 2,3-Dihydroxybenzoate [periplasm]
